MNXR97204: Deoxynucleotide carrier (dctp), mitochondrial

Reaction: dCTP (MNXM360) [side 1] + dCDP (MNXM411) [side 2] = dCTP (MNXM360) [side 2] + dCDP (MNXM411) [side 1]
Mass and charge balanced. Transport between compartments.

The same reaction in each source database:
- BiGG DNDPt51m (Deoxynucleotide carrier (dctp), mitochondrial): DCDP C9H12N3O10P2 [cytosol] + DCTP C9H12N3O13P3 [mitochondrion] = DCTP C9H12N3O13P3 [cytosol] + DCDP C9H12N3O10P2 [mitochondrion]
- ModelSEED rxn34495 (Deoxynucleotide carrier (dctp), mitochondrial; Deoxynucleotide carrier (dctp); R_DCTPtm): dCTP [outside] + dCDP [inside] = dCTP [inside] + dCDP [outside]
- VMH DNDPt51m: dCTP [cytosol] + dCDP [mitochondrion] => dCDP [cytosol] + dCTP [mitochondrion]
